Relations of Homo sapiens ANO3 in Comparative Toxicogenomics Database, through Pathway Commons
Pathway Commons computed the links between genes from records about chemicals. Many just mean that two genes share a chemical or a treatment in the cited papers.

ANO3 has its expression controlled by NOG [PMID 27188386].
ANO3 is affected by 4,4'-sulfonyldiphenol [PMID 31601247]; Aflatoxin B2 alpha [PMID 30157460]; Arsenic Trioxide [PMID 26705709]; CGP 52608 [PMID 28238834]; N(alpha)-methyl-L-tryptophan [PMID 31054353]; S-(1,2-dichlorovinyl)-L-cysteine [PMID 35811015]; aflatoxin B1 [PMID 22100608, 30157460]; all-trans-retinoic acid [PMID 23724009]; belinostat [PMID 26272509, 27188386]; benzo[a]pyrene [PMID 27901495, 30157460]; benzo[e]pyrene [PMID 30157460]; bisphenol A [PMID 31601247]; dorsomorphin [PMID 27188386]; entinostat [PMID 26272509, 27188386]; formaldehyde [PMID 23649840]; lipopolysaccharide [PMID 35811015]; methapyrilene [PMID 30157460]; panobinostat [PMID 27188386]; paracetamol [PMID 29067470]; silicon dioxide [PMID 23806026]; trichostatin A [PMID 24935251]; urethane [PMID 28818685]; valproic acid [PMID 23179753, 24383497, 24935251, 25979313, 26272509, 27188386 and 1 more]; vorinostat [PMID 27188386].
ANO3 is in a complex with RORA.